Equation: an NDP-alpha-D-glucose + D-fructose = a ribonucleoside 5'-diphosphate + sucrose + H(+)
Left side:
- an NDP-alpha-D-glucose [NDP-α-D-glucose(2−)]: CHEBI:76533; formula C11H19O15P2R, charge -2; SMILES *[C@@H]1O[C@H](COP(=O)([O-])OP(=O)([O-])O[C@H]2O[C@H](CO)[C@@H](O)[C@H](O)[C@H]2O)[C@@H](O)[C@H]1O
- D-fructose [D-fructofuranose]: CHEBI:37721; formula C6H12O6, charge 0; SMILES OC[C@H]1OC(O)(CO)[C@@H](O)[C@@H]1O
Right side:
- a ribonucleoside 5'-diphosphate [nucleoside 5'-diphosphate(3−)]: CHEBI:57930; formula C5H8O10P2R, charge -3; SMILES *[C@@H]1O[C@H](COP(=O)([O-])OP(=O)([O-])[O-])[C@@H](O)[C@H]1O
- sucrose: CHEBI:17992; formula C12H22O11, charge 0; SMILES OC[C@H]1O[C@@](CO)(O[C@H]2O[C@H](CO)[C@@H](O)[C@H](O)[C@H]2O)[C@@H](O)[C@@H]1O
- H(+) [hydron]: CHEBI:15378; formula H, charge 1; SMILES [H+]
Reaction SMILES (left to right): *[C@@H]1O[C@H](COP(=O)([O-])OP(=O)([O-])O[C@H]2O[C@H](CO)[C@@H](O)[C@H](O)[C@H]2O)[C@@H](O)[C@H]1O.OC[C@H]1OC(O)(CO)[C@@H](O)[C@@H]1O>>*[C@@H]1O[C@H](COP(=O)([O-])OP(=O)([O-])[O-])[C@@H](O)[C@H]1O.OC[C@H]1O[C@@](CO)(O[C@H]2O[C@H](CO)[C@@H](O)[C@H](O)[C@H]2O)[C@@H](O)[C@@H]1O.[H+]
Status: approved, chemically balanced.
General form of 2 reaction(s):
- ADP-alpha-D-glucose + D-fructose = sucrose + ADP + H(+) (RHEA:55080)
- D-fructose + UDP-alpha-D-glucose = sucrose + UDP + H(+) (RHEA:55092)

Enzymes curated in Swiss-Prot (37 proteins, 21 organisms):
- Acidithiobacillus caldus (strain ATCC 51756 / DSM 8584 / KU): Acaty_c1477 (A0A059ZV61; experimental; PMID:25846332)
- Denitrovibrio acetiphilus (strain DSM 12809 / NBRC 114555 / N2460): Dacet_2944 (D4H6M0; experimental; PMID:25846332)
- Hordeum vulgare (Barley): SS1 (P31922; experimental; PMID:12773636); SS2 (P31923; experimental; PMID:12773636)
- Melioribacter roseus (strain DSM 23840 / JCM 17771 / VKM B-2668 / P3M-2): MROS_1314 (I7A3T6; experimental; PMID:25846332)
- Nitrosomonas europaea (strain ATCC 19718 / CIP 103999 / KCTC 2705 / NBRC 14298): ss2 (Q820M5; experimental; PMID:25846332, PMID:26013491)
- Thermosynechococcus vestitus (strain NIES-2133 / IAM M-273 / BP-1): susA (Q8DK23; experimental; PMID:23196182)
- Alnus glutinosa (European alder) (Betula alnus var. glutinosa): SUS1 (P49034)
- Arabidopsis thaliana (Mouse-ear cress): SUS5 (F4K5W8); SUS1 (P49040); SUS2 (Q00917); SUS6 (Q9FX32); SUS4 (Q9LXL5); SUS3 (Q9M111)
- Beta vulgaris (Sugar beet): SS1 (Q42652)
- Daucus carota (Wild carrot): (O49845); (P49035)
- Glycine max (Soybean) (Glycine hispida): SS (P13708)
- Medicago sativa (Alfalfa): (O65026)
- Oryza sativa subsp. japonica (Rice): SUS5 (H6TFZ4); SUS2 (P30298); SUS1 (P31924); SUS4 (Q10LP5); SUS3 (Q43009); SUS6 (Q6K973); SUS7 (Q7XNX6)
- Pisum sativum (Garden pea) (Lathyrus oleraceus): SUS2 (O24301)
- Saccharum officinarum (Sugarcane): SUS1 (P31925)
- Solanum lycopersicum (Tomato) (Lycopersicon esculentum): (P49037)
- Solanum tuberosum (Potato): (P10691); (P49039)
- Tulipa gesneriana (Garden tulip): (Q41607); (Q41608)
- Vicia faba (Broad bean) (Faba vulgaris): SUCS (P31926)
- Vigna radiata var. radiata (Mung bean) (Phaseolus aureus): SS1 (Q01390)
- Zea mays (Maize): SH-1 (P04712); SUS1 (P49036)

Literature: PMID:10845453, PMID:17257168, PMID:22184213, PMID:12773636, PMID:10592030, PMID:4441071

Enzyme classification: EC 2.4.1.13, sucrose synthase
Gene Ontology function: GO:0016157 sucrose synthase activity
Cross-references: MetaCyc RXN-6222; KEGG R07256
Rhea entry RHEA:16241.
